# Allopumiliotoxin 267A
KEGG compound C20034

## Properties
Formula: C16H29NO2
Exact mass: 267.2198
Mol weight: 267.407

## Classification
Natural toxins > Venoms > Frog venoms > Alkaloids

## Cross-references
CAS: 73376-38-2
PubChem: 135626500
ChEBI: 182171
